PCI 5002 (part 3 of 3)
Homo sapiens, Comparative Toxicogenomics Database, MeSH C568608

- [PCI 5002 co-treated with Zinc] results in increased expression of PTPN22 mRNA (PMID 18593933)
- [PCI 5002 co-treated with Zinc] results in increased expression of PTPRH mRNA (PMID 18593933)
- [PCI 5002 co-treated with Zinc] results in increased expression of PURB mRNA (PMID 18593933)
- [PCI 5002 co-treated with Zinc] results in increased expression of PWWP3A mRNA (PMID 18593933)
- [PCI 5002 co-treated with Zinc] results in increased expression of RAB21 mRNA (PMID 18593933)
- [PCI 5002 co-treated with Zinc] results in increased expression of RAB22A mRNA (PMID 18593933)
- [PCI 5002 co-treated with Zinc] results in increased expression of RAB3IP mRNA (PMID 18593933)
- [PCI 5002 co-treated with Zinc] results in increased expression of RAB7A mRNA (PMID 18593933)
- [PCI 5002 co-treated with Zinc] results in increased expression of RABEP1 mRNA (PMID 18593933)
- [PCI 5002 co-treated with Zinc] results in increased expression of RALGDS mRNA (PMID 18593933)
- [PCI 5002 co-treated with Zinc] results in increased expression of RANGAP1 mRNA (PMID 18593933)
- [PCI 5002 co-treated with Zinc] results in increased expression of RAPGEF2 mRNA (PMID 18593933)
- [PCI 5002 co-treated with Zinc] results in increased expression of RARA mRNA (PMID 18593933)
- [PCI 5002 co-treated with Zinc] results in increased expression of RASD1 mRNA (PMID 18593933)
- [PCI 5002 co-treated with Zinc] results in increased expression of RBBP6 mRNA (PMID 18593933)
- [PCI 5002 co-treated with Zinc] results in increased expression of RBM15 mRNA (PMID 18593933)
- [PCI 5002 co-treated with Zinc] results in increased expression of RBM22 mRNA (PMID 18593933)
- [PCI 5002 co-treated with Zinc] results in increased expression of RBM25 mRNA (PMID 18593933)
- [PCI 5002 co-treated with Zinc] results in decreased expression of RBM39 mRNA (PMID 18593933)
- [PCI 5002 co-treated with Zinc] results in increased expression of RBMS1 mRNA (PMID 18593933)
- [PCI 5002 co-treated with Zinc] results in increased expression of RC3H1 mRNA (PMID 18593933)
- [PCI 5002 co-treated with Zinc] results in increased expression of RCAN1 mRNA (PMID 18593933)
- [PCI 5002 co-treated with Zinc] results in increased expression of RELA mRNA (PMID 18593933)
- [PCI 5002 co-treated with Zinc] results in increased expression of RELB mRNA (PMID 18593933)
- [PCI 5002 co-treated with Zinc] results in increased expression of RFWD3 mRNA (PMID 18593933)
- [PCI 5002 co-treated with Zinc] results in increased expression of RGS16 mRNA (PMID 18593933)
- [PCI 5002 co-treated with Zinc] results in increased expression of RGS2 mRNA (PMID 18593933)
- [PCI 5002 co-treated with Zinc] results in increased expression of RGS20 mRNA (PMID 18593933)
- [PCI 5002 co-treated with Zinc] results in increased expression of RHOB mRNA (PMID 18593933)
- [PCI 5002 co-treated with Zinc] results in increased expression of RHOF mRNA (PMID 18593933)
- [PCI 5002 co-treated with Zinc] results in increased expression of RHOU mRNA (PMID 18593933)
- [PCI 5002 co-treated with Zinc] results in increased expression of RHPN2 mRNA (PMID 18593933)
- [PCI 5002 co-treated with Zinc] results in increased expression of RIC8B mRNA (PMID 18593933)
- [PCI 5002 co-treated with Zinc] results in increased expression of RIOK3 mRNA (PMID 18593933)
- [PCI 5002 co-treated with Zinc] results in increased expression of RIPK4 mRNA (PMID 18593933)
- [PCI 5002 co-treated with Zinc] results in increased expression of RLIM mRNA (PMID 18593933)
- [PCI 5002 co-treated with Zinc] results in increased expression of RMND5A mRNA (PMID 18593933)
- [PCI 5002 co-treated with Zinc] results in increased expression of RND1 mRNA (PMID 18593933)
- [PCI 5002 co-treated with Zinc] results in increased expression of RND3 mRNA (PMID 18593933)
- [PCI 5002 co-treated with Zinc] results in increased expression of RNF138 mRNA (PMID 18593933)
- [PCI 5002 co-treated with Zinc] results in increased expression of RNF216 mRNA (PMID 18593933)
- [PCI 5002 co-treated with Zinc] results in increased expression of RP9P mRNA (PMID 18593933)
- [PCI 5002 co-treated with Zinc] results in increased expression of RPL32P20 mRNA (PMID 18593933)
- [PCI 5002 co-treated with Zinc] results in increased expression of RPL35 mRNA (PMID 18593933)
- [PCI 5002 co-treated with Zinc] results in increased expression of RSBN1L mRNA (PMID 18593933)
- [PCI 5002 co-treated with Zinc] results in increased expression of RSL1D1 mRNA (PMID 18593933)
- [PCI 5002 co-treated with Zinc] results in increased expression of RSRC2 mRNA (PMID 18593933)
- [PCI 5002 co-treated with Zinc] results in increased expression of RSRP1 mRNA (PMID 18593933)
- [PCI 5002 co-treated with Zinc] results in increased expression of RYBP mRNA (PMID 18593933)
- [PCI 5002 co-treated with Zinc] results in increased expression of S100A2 mRNA (PMID 18593933)
- [PCI 5002 co-treated with Zinc] results in increased expression of SAMD4A mRNA (PMID 18593933)
- [PCI 5002 co-treated with Zinc] results in increased expression of SAMD8 mRNA (PMID 18593933)
- [PCI 5002 co-treated with Zinc] results in increased expression of SAMTOR mRNA (PMID 18593933)
- [PCI 5002 co-treated with Zinc] results in increased expression of SCHIP1 mRNA (PMID 18593933)
- [PCI 5002 co-treated with Zinc] results in increased expression of SCML1 mRNA (PMID 18593933)
- [PCI 5002 co-treated with Zinc] results in increased expression of SDC4 mRNA (PMID 18593933)
- [PCI 5002 co-treated with Zinc] results in increased expression of SEC24A mRNA (PMID 18593933)
- [PCI 5002 co-treated with Zinc] results in increased expression of SELENOI mRNA (PMID 18593933)
- [PCI 5002 co-treated with Zinc] results in increased expression of SELENOW mRNA (PMID 18593933)
- [PCI 5002 co-treated with Zinc] results in increased expression of SEMA4B mRNA (PMID 18593933)
- [PCI 5002 co-treated with Zinc] results in increased expression of SENP5 mRNA (PMID 18593933)
- [PCI 5002 co-treated with Zinc] results in increased expression of SERHL2 mRNA (PMID 18593933)
- [PCI 5002 co-treated with Zinc] results in increased expression of SERPINB8 mRNA (PMID 18593933)
- [PCI 5002 co-treated with Zinc] results in increased expression of SERPINE1 mRNA (PMID 18593933)
- [PCI 5002 co-treated with Zinc] results in increased expression of SERPINH1 mRNA (PMID 18593933)
- [PCI 5002 co-treated with Zinc] results in increased expression of SERTAD1 mRNA (PMID 18593933)
- [PCI 5002 co-treated with Zinc] results in increased expression of SERTAD3 mRNA (PMID 18593933)
- [PCI 5002 co-treated with Zinc] results in increased expression of SESN2 mRNA (PMID 18593933)
- [PCI 5002 co-treated with Zinc] results in increased expression of SETX mRNA (PMID 18593933)
- [PCI 5002 co-treated with Zinc] results in increased expression of SFN mRNA (PMID 18593933)
- [PCI 5002 co-treated with Zinc] results in increased expression of SGMS1 mRNA (PMID 18593933)
- [PCI 5002 co-treated with Zinc] results in increased expression of SGMS2 mRNA (PMID 18593933)
- [PCI 5002 co-treated with Zinc] results in increased expression of SH3TC1 mRNA (PMID 18593933)
- [PCI 5002 co-treated with Zinc] results in increased expression of SHB mRNA (PMID 18593933)
- [PCI 5002 co-treated with Zinc] results in increased expression of SIAH2 mRNA (PMID 18593933)
- [PCI 5002 co-treated with Zinc] results in increased expression of SIK1 mRNA (PMID 18593933)
- [PCI 5002 co-treated with Zinc] results in increased expression of SIK2 mRNA (PMID 18593933)
- [PCI 5002 co-treated with Zinc] results in increased expression of SIK3 mRNA (PMID 18593933)
- [PCI 5002 co-treated with Zinc] results in increased expression of SIRT1 mRNA (PMID 18593933)
- [PCI 5002 co-treated with Zinc] results in increased expression of SKIL mRNA (PMID 18593933)
- [PCI 5002 co-treated with Zinc] results in increased expression of SLC20A1 mRNA (PMID 18593933)
- [PCI 5002 co-treated with Zinc] results in increased expression of SLC23A2 mRNA (PMID 18593933)
- [PCI 5002 co-treated with Zinc] results in increased expression of SLC25A17 mRNA (PMID 18593933)
- [PCI 5002 co-treated with Zinc] results in increased expression of SLC25A25 mRNA (PMID 18593933)
- [PCI 5002 co-treated with Zinc] results in increased expression of SLC25A33 mRNA (PMID 18593933)
- [PCI 5002 co-treated with Zinc] results in increased expression of SLC25A44 mRNA (PMID 18593933)
- [PCI 5002 co-treated with Zinc] results in increased expression of SLC25A51 mRNA (PMID 18593933)
- [PCI 5002 co-treated with Zinc] results in increased expression of SLC2A3 mRNA (PMID 18593933)
- [PCI 5002 co-treated with Zinc] results in increased expression of SLC30A1 mRNA (PMID 18593933)
- [PCI 5002 co-treated with Zinc] results in increased expression of SLC33A1 mRNA (PMID 18593933)
- [PCI 5002 co-treated with Zinc] results in increased expression of SLC35A2 mRNA (PMID 18593933)
- [PCI 5002 co-treated with Zinc] results in increased expression of SLC38A2 mRNA (PMID 18593933)
- [PCI 5002 co-treated with Zinc] results in increased expression of SLC39A10 mRNA (PMID 18593933)
- [PCI 5002 co-treated with Zinc] results in increased expression of SLC3A2 mRNA (PMID 18593933)
- [PCI 5002 co-treated with Zinc] results in increased expression of SLC5A10 mRNA (PMID 18593933)
- [PCI 5002 co-treated with Zinc] results in increased expression of SLC6A13 mRNA (PMID 18593933)
- [PCI 5002 co-treated with Zinc] results in increased expression of SLC7A11 mRNA (PMID 18593933)
- [PCI 5002 co-treated with Zinc] results in increased expression of SLU7 mRNA (PMID 18593933)
- [PCI 5002 co-treated with Zinc] results in increased expression of SMARCA4 mRNA (PMID 18593933)
- [PCI 5002 co-treated with Zinc] results in increased expression of SMG1P1 mRNA (PMID 18593933)
- [PCI 5002 co-treated with Zinc] results in increased expression of SMOX mRNA (PMID 18593933)
- [PCI 5002 co-treated with Zinc] results in increased expression of SMURF1 mRNA (PMID 18593933)
- [PCI 5002 co-treated with Zinc] results in increased expression of SMURF2 mRNA (PMID 18593933)
- [PCI 5002 co-treated with Zinc] results in increased expression of SNAI1 mRNA (PMID 18593933)
- [PCI 5002 co-treated with Zinc] results in increased expression of SNAI2 mRNA (PMID 18593933)
- [PCI 5002 co-treated with Zinc] results in decreased expression of SNAP25 mRNA (PMID 18593933)
- [PCI 5002 co-treated with Zinc] results in increased expression of SNIP1 mRNA (PMID 18593933)
- [PCI 5002 co-treated with Zinc] results in increased expression of SNRK mRNA (PMID 18593933)
- [PCI 5002 co-treated with Zinc] results in increased expression of SOCS2 mRNA (PMID 18593933)
- [PCI 5002 co-treated with Zinc] results in increased expression of SOCS3 mRNA (PMID 18593933)
- [PCI 5002 co-treated with Zinc] results in increased expression of SOS1 mRNA (PMID 18593933)
- [PCI 5002 co-treated with Zinc] results in increased expression of SOWAHC mRNA (PMID 18593933)
- [PCI 5002 co-treated with Zinc] results in increased expression of SOX8 mRNA (PMID 18593933)
- [PCI 5002 co-treated with Zinc] results in increased expression of SPAG9 mRNA (PMID 18593933)
- [PCI 5002 co-treated with Zinc] results in increased expression of SPATA2L mRNA (PMID 18593933)
- [PCI 5002 co-treated with Zinc] results in increased expression of SPINDOC mRNA (PMID 18593933)
- [PCI 5002 co-treated with Zinc] results in increased expression of SPIRE1 mRNA (PMID 18593933)
- [PCI 5002 co-treated with Zinc] results in increased expression of SPRED2 mRNA (PMID 18593933)
- [PCI 5002 co-treated with Zinc] results in increased expression of SPRY4 mRNA (PMID 18593933)
- [PCI 5002 co-treated with Zinc] results in increased expression of SPSB1 mRNA (PMID 18593933)
- [PCI 5002 co-treated with Zinc] results in increased expression of SPTLC2 mRNA (PMID 18593933)
- [PCI 5002 co-treated with Zinc] results in increased expression of SPTY2D1 mRNA (PMID 18593933)
- [PCI 5002 co-treated with Zinc] results in increased expression of SQSTM1 mRNA (PMID 18593933)
- [PCI 5002 co-treated with Zinc] results in increased expression of SRSF5 mRNA (PMID 18593933)
- [PCI 5002 co-treated with Zinc] results in increased expression of STAT2 mRNA (PMID 18593933)
- [PCI 5002 co-treated with Zinc] results in increased expression of STAU2 mRNA (PMID 18593933)
- [PCI 5002 co-treated with Zinc] results in increased expression of STIP1 mRNA (PMID 18593933)
- [PCI 5002 co-treated with Zinc] results in increased expression of STK17A mRNA (PMID 18593933)
- [PCI 5002 co-treated with Zinc] results in increased expression of STK40 mRNA (PMID 18593933)
- [PCI 5002 co-treated with Zinc] results in increased expression of STX3 mRNA (PMID 18593933)
- [PCI 5002 co-treated with Zinc] results in increased expression of SUCNR1 mRNA (PMID 18593933)
- [PCI 5002 co-treated with Zinc] results in increased expression of SUGT1 mRNA (PMID 18593933)
- [PCI 5002 co-treated with Zinc] results in increased expression of TAB3 mRNA (PMID 18593933)
- [PCI 5002 co-treated with Zinc] results in increased expression of TACC2 mRNA (PMID 18593933)
- [PCI 5002 co-treated with Zinc] results in increased expression of TAF7 mRNA (PMID 18593933)
- [PCI 5002 co-treated with Zinc] results in increased expression of TAF9 mRNA (PMID 18593933)
- [PCI 5002 co-treated with Zinc] results in increased expression of TBPL1 mRNA (PMID 18593933)
- [PCI 5002 co-treated with Zinc] results in increased expression of TBX3 mRNA (PMID 18593933)
- [PCI 5002 co-treated with Zinc] results in increased expression of TCEAL9 mRNA (PMID 18593933)
- [PCI 5002 co-treated with Zinc] results in increased expression of TCP1 mRNA (PMID 18593933)
- [PCI 5002 co-treated with Zinc] results in increased expression of TENT5A mRNA (PMID 18593933)
- [PCI 5002 co-treated with Zinc] results in increased expression of TES mRNA (PMID 18593933)
- [PCI 5002 co-treated with Zinc] results in increased expression of TFAP2C mRNA (PMID 18593933)
- [PCI 5002 co-treated with Zinc] results in decreased expression of TGIF1 mRNA (PMID 18593933)
- [PCI 5002 co-treated with Zinc] results in increased expression of THAP1 mRNA (PMID 18593933)
- [PCI 5002 co-treated with Zinc] results in increased expression of TICAM2 mRNA (PMID 18593933)
- [PCI 5002 co-treated with Zinc] results in increased expression of TIMP2 mRNA (PMID 18593933)
- [PCI 5002 co-treated with Zinc] results in increased expression of TIPARP mRNA (PMID 18593933)
- [PCI 5002 co-treated with Zinc] results in increased expression of TMEM117 mRNA (PMID 18593933)
- [PCI 5002 co-treated with Zinc] results in increased expression of TMEM170A mRNA (PMID 18593933)
- [PCI 5002 co-treated with Zinc] results in increased expression of TMEM50B mRNA (PMID 18593933)
- [PCI 5002 co-treated with Zinc] results in increased expression of TNFRSF10A mRNA (PMID 18593933)
- [PCI 5002 co-treated with Zinc] results in increased expression of TNFRSF10B mRNA (PMID 18593933)
- [PCI 5002 co-treated with Zinc] results in increased expression of TNFRSF10D mRNA (PMID 18593933)
- [PCI 5002 co-treated with Zinc] results in increased expression of TNFRSF12A mRNA (PMID 18593933)
- [PCI 5002 co-treated with Zinc] results in increased expression of TNFRSF9 mRNA (PMID 18593933)
- [PCI 5002 co-treated with Zinc] results in increased expression of TNFSF9 mRNA (PMID 18593933)
- [PCI 5002 co-treated with Zinc] results in increased expression of TNRC18 mRNA (PMID 18593933)
- [PCI 5002 co-treated with Zinc] results in increased expression of TOB2 mRNA (PMID 18593933)
- [PCI 5002 co-treated with Zinc] results in increased expression of TOP1 mRNA (PMID 18593933)
- [PCI 5002 co-treated with Zinc] results in increased expression of TOR1B mRNA (PMID 18593933)
- [PCI 5002 co-treated with Zinc] results in increased expression of TP53INP2 mRNA (PMID 18593933)
- [PCI 5002 co-treated with Zinc] results in increased expression of TPST2 mRNA (PMID 18593933)
- [PCI 5002 co-treated with Zinc] results in increased expression of TRA2B mRNA (PMID 18593933)
- [PCI 5002 co-treated with Zinc] results in increased expression of TRAF2 mRNA (PMID 18593933)
- [PCI 5002 co-treated with Zinc] results in increased expression of TRAF4 mRNA (PMID 18593933)
- [PCI 5002 co-treated with Zinc] results in increased expression of TRIB1 mRNA (PMID 18593933)
- [PCI 5002 co-treated with Zinc] results in increased expression of TRIB3 mRNA (PMID 18593933)
- [PCI 5002 co-treated with Zinc] results in increased expression of TRIM11 mRNA (PMID 18593933)
- [PCI 5002 co-treated with Zinc] results in increased expression of TRIM26 mRNA (PMID 18593933)
- [PCI 5002 co-treated with Zinc] results in increased expression of TRIML2 mRNA (PMID 18593933)
- [PCI 5002 co-treated with Zinc] results in increased expression of TSC22D2 mRNA (PMID 18593933)
- [PCI 5002 co-treated with Zinc] results in increased expression of TSC22D3 mRNA (PMID 18593933)
- [PCI 5002 co-treated with Zinc] results in increased expression of TSHZ1 mRNA (PMID 18593933)
- [PCI 5002 co-treated with Zinc] results in increased expression of TSPYL2 mRNA (PMID 18593933)
- [PCI 5002 co-treated with Zinc] results in increased expression of TUBB3 mRNA (PMID 18593933)
- [PCI 5002 co-treated with Zinc] results in increased expression of TUFT1 mRNA (PMID 18593933)
- [PCI 5002 co-treated with Zinc] results in increased expression of TULP3 mRNA (PMID 18593933)
- [PCI 5002 co-treated with Zinc] results in increased expression of TUT1 mRNA (PMID 18593933)
- [PCI 5002 co-treated with Zinc] results in increased expression of TUT7 mRNA (PMID 18593933)
- [PCI 5002 co-treated with Zinc] results in increased expression of TXNDC11 mRNA (PMID 18593933)
- [PCI 5002 co-treated with Zinc] results in increased expression of UBAP1 mRNA (PMID 18593933)
- [PCI 5002 co-treated with Zinc] results in increased expression of UBC mRNA (PMID 18593933)
- [PCI 5002 co-treated with Zinc] results in increased expression of UBE2B mRNA (PMID 18593933)
- [PCI 5002 co-treated with Zinc] results in increased expression of UBE2D3 mRNA (PMID 18593933)
- [PCI 5002 co-treated with Zinc] results in increased expression of UBE2H mRNA (PMID 18593933)
- [PCI 5002 co-treated with Zinc] results in increased expression of UBQLN1 mRNA (PMID 18593933)
- [PCI 5002 co-treated with Zinc] results in increased expression of UBR2 mRNA (PMID 18593933)
- [PCI 5002 co-treated with Zinc] results in increased expression of UCP3 mRNA (PMID 18593933)
- [PCI 5002 co-treated with Zinc] results in increased expression of UGCG mRNA (PMID 18593933)
- [PCI 5002 co-treated with Zinc] results in increased expression of UPF1 mRNA (PMID 18593933)
- [PCI 5002 co-treated with Zinc] results in increased expression of UPF2 mRNA (PMID 18593933)
- [PCI 5002 co-treated with Zinc] results in increased expression of UQCC4 mRNA (PMID 18593933)
- [PCI 5002 co-treated with Zinc] results in increased expression of USP36 mRNA (PMID 18593933)
- [PCI 5002 co-treated with Zinc] results in increased expression of USPL1 mRNA (PMID 18593933)
- [PCI 5002 co-treated with Zinc] results in increased expression of VEGFA mRNA (PMID 18593933)
- [PCI 5002 co-treated with Zinc] results in increased expression of VEGFD mRNA (PMID 18593933)
- [PCI 5002 co-treated with Zinc] results in increased expression of VPS37B mRNA (PMID 18593933)
- [PCI 5002 co-treated with Zinc] results in increased expression of VRK3 mRNA (PMID 18593933)
- [PCI 5002 co-treated with Zinc] results in increased expression of WAPL mRNA (PMID 18593933)
- [PCI 5002 co-treated with Zinc] results in increased expression of WDR20 mRNA (PMID 18593933)
- [PCI 5002 co-treated with Zinc] results in increased expression of WDR26 mRNA (PMID 18593933)
- [PCI 5002 co-treated with Zinc] results in increased expression of WDR72 mRNA (PMID 18593933)
- [PCI 5002 co-treated with Zinc] results in increased expression of WEE1 mRNA (PMID 18593933)
- [PCI 5002 co-treated with Zinc] results in increased expression of WSB1 mRNA (PMID 18593933)
- [PCI 5002 co-treated with Zinc] results in increased expression of XDH mRNA (PMID 18593933)
- [PCI 5002 co-treated with Zinc] results in increased expression of XIAP mRNA (PMID 18593933)
- [PCI 5002 co-treated with Zinc] results in increased expression of YAP1 mRNA (PMID 18593933)
- [PCI 5002 co-treated with Zinc] results in increased expression of YPEL5 mRNA (PMID 18593933)
- [PCI 5002 co-treated with Zinc] results in increased expression of YRDC mRNA (PMID 18593933)
- [PCI 5002 co-treated with Zinc] results in increased expression of ZBTB1 mRNA (PMID 18593933)
- [PCI 5002 co-treated with Zinc] results in increased expression of ZBTB2 mRNA (PMID 18593933)
- [PCI 5002 co-treated with Zinc] results in increased expression of ZBTB20 mRNA (PMID 18593933)
- [PCI 5002 co-treated with Zinc] results in increased expression of ZBTB21 mRNA (PMID 18593933)
- [PCI 5002 co-treated with Zinc] results in increased expression of ZBTB43 mRNA (PMID 18593933)
- [PCI 5002 co-treated with Zinc] results in increased expression of ZC3H12A mRNA (PMID 18593933)
- [PCI 5002 co-treated with Zinc] results in increased expression of ZFAND2A mRNA (PMID 18593933)
- [PCI 5002 co-treated with Zinc] results in increased expression of ZFP36 mRNA (PMID 18593933)
- [PCI 5002 co-treated with Zinc] results in increased expression of ZKSCAN5 mRNA (PMID 18593933)
- [PCI 5002 co-treated with Zinc] results in increased expression of ZNF124 mRNA (PMID 18593933)
- [PCI 5002 co-treated with Zinc] results in increased expression of ZNF131 mRNA (PMID 18593933)
- [PCI 5002 co-treated with Zinc] results in increased expression of ZNF16 mRNA (PMID 18593933)
- [PCI 5002 co-treated with Zinc] results in increased expression of ZNF24 mRNA (PMID 18593933)
- [PCI 5002 co-treated with Zinc] results in increased expression of ZNF251 mRNA (PMID 18593933)
- [PCI 5002 co-treated with Zinc] results in increased expression of ZNF263 mRNA (PMID 18593933)
- [PCI 5002 co-treated with Zinc] results in increased expression of ZNF266 mRNA (PMID 18593933)
- [PCI 5002 co-treated with Zinc] results in increased expression of ZNF274 mRNA (PMID 18593933)
- [PCI 5002 co-treated with Zinc] results in increased expression of ZNF275 mRNA (PMID 18593933)
- [PCI 5002 co-treated with Zinc] results in increased expression of ZNF331 mRNA (PMID 18593933)
- [PCI 5002 co-treated with Zinc] results in increased expression of ZNF337 mRNA (PMID 18593933)
- [PCI 5002 co-treated with Zinc] results in increased expression of ZNF394 mRNA (PMID 18593933)
- [PCI 5002 co-treated with Zinc] results in increased expression of ZNF408 mRNA (PMID 18593933)
- [PCI 5002 co-treated with Zinc] results in increased expression of ZNF410 mRNA (PMID 18593933)
- [PCI 5002 co-treated with Zinc] results in increased expression of ZNF473 mRNA (PMID 18593933)
- [PCI 5002 co-treated with Zinc] results in increased expression of ZNF57 mRNA (PMID 18593933)
- [PCI 5002 co-treated with Zinc] results in increased expression of ZNF574 mRNA (PMID 18593933)
- [PCI 5002 co-treated with Zinc] results in increased expression of ZNF622 mRNA (PMID 18593933)
- [PCI 5002 co-treated with Zinc] results in increased expression of ZNF627 mRNA (PMID 18593933)
- [PCI 5002 co-treated with Zinc] results in increased expression of ZNF696 mRNA (PMID 18593933)
- [PCI 5002 co-treated with Zinc] results in increased expression of ZNF746 mRNA (PMID 18593933)
- [PCI 5002 co-treated with Zinc] results in increased expression of ZNF75A mRNA (PMID 18593933)
- [PCI 5002 co-treated with Zinc] results in increased expression of ZSCAN5A mRNA (PMID 18593933)
- [PCI 5002 co-treated with Zinc] results in increased expression of ZSWIM6 mRNA (PMID 18593933)
